Relations of Homo sapiens PRKCD in INOH, through Pathway Commons
The pairs below are inferred automatically from reactions and complexes. Any citations are for those, not for the pair itself. Where INOH names a whole class, such as kinases, every member is listed, tested or not.

PRKCD controls phosphorylation of AKT1 [PMID 15996891, 16303314]; AKT2 [PMID 15996891, 16303314]; AKT3 [PMID 15996891, 16303314].